EC 1.6.2.4: NADPH-hemoprotein reductase (BRENDA) (part 5 of 12)
Function in Homo sapiens: malfunction (mutations in POR may reduce heme oxygenase-1 activity, potentially influencing heme catabolism in individuals carrying mutant POR alleles) [Pandey 2010]; cytochrome P450 reductase is a membrane-bound diflavin protein, which transfers two electrons sequentially from NADPH through FAD to the FMN cofactor, which is the ultimate donor of electrons to cytochrome P450 and other acceptor proteins [Im 2011]; evolution (the enzyme is a member of the diflavin oxidoreductase family. They are multi-domain enzymes containing distinct FAD and FMN domains connected by a flexible hinge. The protein has evolved by fusing two ancestral genes that encode proteins related to a FMN-containing flavodoxin and a FAD-containing ferredoxin-NADP+ oxidoreductase) [Iyanagi 2012]; metabolism (microsomal P450 systems, overview) [Iyanagi 2012]; FAD accepts a hydride ion from NADPH, and reduced FAD donates electrons to FMN, which in turn transfers electrons to the heme center of cytochrome P450 oxygenase domain, electron transfer mechanism, overview. The two flavin domains undergo large domain movements during catalysis, domain-domain interactions, structure-activity analysis, overview [Iyanagi 2012]; malfunction (human patients with severe forms of CYPOR mutation show bone defects such as cranio- and humeroradial synostoses and long bone fractures, known as Antley-Bixler-like syndrome, ABS) [Polusani 2011]; physiological function (regulation of gap junction function by CYPOR, Cx43 may play an important role(s) in CYPOR-mediated bone defects seen in patients) [Polusani 2011]; physiological function (the enzyme is capable of activating molecular oxygen on its own merit, generating diffusible reduced oxygen species. It deplete peroxide via diffusible radical mediated process, thereby leading to the formation of water (but without significant evolution of oxygen). CPR mediated processes are bound to be energetically wasteful and potentially hazardous owing to the unavoidable nature of the CPR to generate and deplete diffusible reduced oxygen species. Molecular mechanisms of oxygen activation and peroxide depletion by CPR, overview) [Manoj 2010]; physiological function the enzyme plays an important role in regulating all-trans-retinoic acid efficacy and CYP26A1 expression in HL-60 cells [Hu 2016]; metabolism (salt dependency of either cytochrome c or P450 reductions can be mostly attributed to a change in the conformational equilibrium of CPR. In the membrane bound form of wild-type CPR, the kobs value is lower than the one measured with the soluble form) [Campelo 2017]
Expression in Homo sapiens: all-trans-retinoic acid treatment upregulates the enzyme expression (up-regulated) [Hu 2016]; up-regulated (the enzyme in acute myeloid leukemia cells is upregulated by all-trans-retinoic acid and by 1,25-dihydroxyvitamin D3 at the level of mRNA and protein) [Gocek 2014]
Localisation in Homo sapiens: microsome [Lee 1995, Faist 2002, Yamazaki 2004, Liu 2006, Yao 2008, Gan 2009, Gomes 2009, Gray 2010, Im 2011, Iyanagi 2012, Lehr 2015]; spheroplast [Pritchard 1998]; cytosol (heterologously expressed native and truncated protein) [Venkateswarlu 1998]; microsome (heterologously expressed native and truncated protein) [Venkateswarlu 1998]; endoplasmic reticulum [Gutierrez 2003a, Flueck 2009, Mothersole 2016]; membrane [Pandey 2010, Flueck 2009, Mothersole 2016, Gocek 2014, Campelo 2017]; endoplasmic reticulum membrane [Farooq 2010]; membrane cytochrome b5 is a membrane-bound protein that is inserted into the membrane via an alpha-helix at its carboxy terminus. A random-coil linker of 15 amino acids connects the acidic soluble cytosolic heme domain to the membrane anchor [Im 2011]; membrane (membrane-bound protein associated with the cytoplasmic side of the endoplasmic reticulum) [Iyanagi 2012]; nuclear envelope [Mothersole 2016]; mitochondrion [Gocek 2014]; soluble [Campelo 2017]; membrane (CPR can exist as a peripheral membrane protein in the absence of NADPH and will transition to an integral membrane protein in the presence of stoichiometric amounts of NADPH or greater) [Barnaba 2017]
Source tissue in Homo sapiens: placenta [Osawa 1981]; liver [Lee 1995, Yamazaki 2004, Dudka 2005, Kostrzewa-Nowak 2007, Liu 2006, Yao 2008, Gan 2009, Gomes 2009, Im 2011]; fibroblast [Gutierrez 2003b]; Caco-2 cell [Faist 2002]; heart (alpha-lipoic acid decreases enzyme activity in lung and heart) [Dudka 2006]; lung (alpha-lipoic acid decreases enzyme activity in lung and heart) [Dudka 2006]; heart [Dudka 2005]; lung [Dudka 2005]; T47D cell (transfected with the human P450 Red gene) [Begleiter 2007]; mesenchymal stem cell [Inaoka 2008]; Hep-G2 cell [Feidt 2009]; hepatocyte [Feidt 2009]; MG-63 cell [Polusani 2011]; osteosarcoma cell [Polusani 2011]; HL-60 cell [Hu 2016, Gocek 2014]; acute myeloid leukemia cell [Gocek 2014]; KG-1 cell [Gocek 2014]; NB-4 cell [Gocek 2014]
Variants in Homo sapiens: W676H (rate of FAD-reduction is modestly affected, enzyme is reduced only to the two-electron level in rapid mixing experiments) [Gutierrez 2003a]; V492E (mutation causes Antley-Bixler syndrome due to diminished binding of the FAD cofactor. Activity is restored by the addition of FAD) [Kranendonk 2008]; Y459H (mutation causes Antley-Bixler syndrome due to diminished binding of the FAD cofactor. Activity is restored by the addition of FAD) [Kranendonk 2008]; delT236_I242 (either deletion of a 7 amino acid long segment or its replacement by polyproline repeats (5 and 10 residues) results in a significant increase in 2',5'-ADP enthalpy of binding. This is accompanied by a decrease in the number of thermodynamic microstates available for the ligand-cytochrome P450 reductase complex. The estimated heat capacity change for this interaction changes from -220 cal/mol*K in the wild-type enzyme to -580 cal/mol*K in the deletion mutant. Presteady-state kinetics measurements reveal a 50fold decrease in the microscopic rate for interdomain (FAD/FMN) electron transfer in the deletion mutant. Multiple turnover cytochome c reduction assays indicate that these mutations impair the ability of the FMN-binding domain to shuttle electrons from the FAD-binding domain to the cytochrome partner) [Grunau 2007]; delT236_I242ins(Pro)10 (either deletion of a 7 amino acid long segment or its replacement by polyproline repeats (5 and 10 residues) results in a significant increase in 2',5'-ADP enthalpy of binding. This is accompanied by a decrease in the number of thermodynamic microstates available for the ligand-cytochrome P450 reductase complex) [Grunau 2007]; delT236_I242ins(Pro)5 (either deletion of a 7 amino acid long segment or its replacement by polyproline repeats (5 and 10 residues) results in a significant increase in 2',5'-ADP enthalpy of binding. This is accompanied by a decrease in the number of thermodynamic microstates available for the ligand-cytochrome P450 reductase complex) [Grunau 2007]; A115V (Vmax/Km for cytochrome c is 63% of wild-type value, Vmax/Km for NADPH is 41% of wild-type value) [Flück 2007]; A287P (Vmax/Km for cytochrome c is 9% of wild-type value, Vmax/Km for NADPH is 16% of wild-type value) [Flück 2007]; A503V (Vmax/Km for cytochrome c is 69% of wild-type value, Vmax/Km for NADPH is 86% of wild-type value) [Flück 2007]; C569Y (Vmax/Km for cytochrome c is 6% of wild-type value, Vmax/Km for NADPH is 2% of wild-type value) [Flück 2007]
Variants in Homo sapiens: F646del (Vmax/Km for cytochrome c is 36% of wild-type value, Vmax/Km for NADPH is 94% of wild-type value) [Flück 2007]; G413S (Vmax/Km for cytochrome c is 76% of wild-type value, Vmax/Km for NADPH is identical to wild-type value) [Flück 2007]; G504R (Vmax/Km for cytochrome c is 53% of wild-type value, Vmax/Km for NADPH is 47% of wild-type value) [Flück 2007]; G539R (Vmax/Km for cytochrome c is 9% of wild-type value, Vmax/Km for NADPH is 0.2% of wild-type value) [Flück 2007]; L565P (Vmax/Km for cytochrome c is 14% of wild-type value, Vmax/Km for NADPH is 1.4% of wild-type value) [Flück 2007]; M263V (Vmax/Km for cytochrome c is 76% of wild-type value, Vmax/Km for NADPH is 57% of wild-type value) [Flück 2007]; P228L (Vmax/Km for cytochrome c is 75% of wild-type value, Vmax/Km for NADPH is 72% of wild-type value) [Flück 2007]; Q153R (Vmax/Km for cytochrome c is 9% of wild-type value, Vmax/Km for NADPH is 11% of wild-type value) [Flück 2007]; R316W (Vmax/Km for cytochrome c is 61% of wild-type value, Vmax/Km for NADPH is 77% of wild-type value) [Flück 2007]; R457H (Vmax/Km for cytochrome c is 0.7% of wild-type value) [Flück 2007]; T142A (Vmax/Km for cytochrome c is 49% of wild-type value, Vmax/Km for NADPH is 52% of wild-type value) [Flück 2007]; V492E (Vmax/Km for cytochrome c is 0.3% of wild-type value) [Flück 2007]; V608F (Vmax/Km for cytochrome c is 8% of wild-type value, Vmax/Km for NADPH is 3% of wild-type value) [Flück 2007]; V631I (Vmax/Km for cytochrome c is 74% of wild-type value, Vmax/Km for NADPH is 23% of wild-type value) [Flück 2007]; Y459H (Vmax/Km for cytochrome c is 0.4% of wild-type value) [Flück 2007]; A287P (preferential inhibition of CYP17A1 over CYP21A2) [Dhir 2007]; H628P (mutation results in similar disruption of CYP17A1 and CYP21A2 activities) [Dhir 2007]; S244C (mutation results in similar disruption of CYP17A1 and CYP21A2 activities) [Dhir 2007]; Y181D (mutation results in similar disruption of CYP17A1 and CYP21A2 activities) [Dhir 2007]; A462T (vmax/Km for ferricytochrome c is 85% of the wild-type value. Vmax/Km for NADPH is 69% of the wild-type value) [Huang 2008]; A485T (vmax/Km for ferricytochrome c is 36% of the wild-type value. Vmax/Km for NADPH is 51% of the wild-type value) [Huang 2008]; A503V (vmax/Km for ferricytochrome c is 67% of the wild-type value. Vmax/Km for NADPH is 56% of the wild-type value) [Huang 2008]; D211L (vmax/Km for ferricytochrome c is 27% of the wild-type value. Vmax/Km for NADPH is 59% of the wild-type value) [Huang 2008]
Variants in Homo sapiens: delE53 (vmax/Km for ferricytochrome c is 57% of the wild-type value. Vmax/Km for NADPH is 93% of the wild-type value) [Huang 2008]; E300K (vmax/Km for ferricytochrome c is 93% of the wild-type value. Vmax/Km for NADPH is 104% of the wild-type value) [Huang 2008]; G213E (vmax/Km for ferricytochrome c is 111% of the wild-type value. Vmax/Km for NADPH is 105% of the wild-type value) [Huang 2008]; P284L (vmax/Km for ferricytochrome c is 104% of the wild-type value. Vmax/Km for NADPH is 153% of the wild-type value) [Huang 2008]; P284T (vmax/Km for ferricytochrome c is 16% of the wild-type value. Vmax/Km for NADPH is 32% of the wild-type value) [Huang 2008]; P452L (vmax/Km for ferricytochrome c is 16% of the wild-type value. Vmax/Km for NADPH is 12% of the wild-type value) [Huang 2008]; P55L (vmax/Km for ferricytochrome c is 67% of the wild-type value. Vmax/Km for NADPH is 123% of the wild-type value) [Huang 2008]; R406H (vmax/Km for ferricytochrome c is 62% of the wild-type value. Vmax/Km for NADPH is 78% of the wild-type value) [Huang 2008]; R600W (vmax/Km for ferricytochrome c is 18% of the wild-type value. Vmax/Km for NADPH is 7% of the wild-type value) [Huang 2008]; V472M (vmax/Km for ferricytochrome c is 23% of the wild-type value. Vmax/Km for NADPH is 24% of the wild-type value) [Huang 2008]; Y607C (Vmax/Km for NADPH is 20% of the wild-type value) [Huang 2008]; chimeric protein: yeast FMN (residues 44-211) and human connecting/FAD (residues 232-677) domain [Aigrain 2009b]; R457H (mutation in the FAD domain) [Inaoka 2008]; V492E (mutation in the FAD domain) [Inaoka 2008]; A287P (the POR mutant is associated with 75-80% of normal heme oxygenase-1 activity) [Pandey 2010]; A457H (the POR mutant is associated with total loss of heme oxygenase-1 activity) [Pandey 2010]; A503V (the POR mutant is associated with close to wild type activity of heme oxygenase-1) [Pandey 2010]; C569Y (the POR mutant is associated with 75-80% of normal heme oxygenase-1 activity) [Pandey 2010]; G413S (the POR mutant is associated with close to wild type activity of heme oxygenase-1) [Pandey 2010]; G504R (the POR mutant is associated with close to wild type activity of heme oxygenase-1) [Pandey 2010]; P228L (the POR mutant is associated with close to wild type activity of heme oxygenase-1) [Pandey 2010]; R316W (the POR mutant is associated with close to wild type activity of heme oxygenase-1) [Pandey 2010]; R616X (the POR mutant is associated with total loss of heme oxygenase-1 activity) [Pandey 2010]
Variants in Homo sapiens: V492E (the POR mutant is associated with total loss of heme oxygenase-1 activity) [Pandey 2010]; V608F (the POR mutant is associated with 75-80% of normal heme oxygenase-1 activity) [Pandey 2010]; Y181D (the POR mutant is associated with total loss of heme oxygenase-1 activity) [Pandey 2010]; Y459H (the POR mutant is associated with total loss of heme oxygenase-1 activity) [Pandey 2010]; deletion of 11 amino acids of the membrane anchor yields a cytosolic protein that does not bind to the endoplasmic reticulum, whereas lengthening the membrane anchor by 5 amino acids causes the protein to be transported to the plasma membrane of COS cells [Im 2011]; knock-down CYPOR in multiple osteoblast cell lines using RNAi technology decreasing the expression of Connexin 43, known to play a critical role in bone formation, modeling, and remodeling. Knock-down of CYPOR also decreases Gap Junction Intercellular Communication (GJIC) and hemichannel activity [Polusani 2011]; H322Ala (the mutation does not affect the rate of NADPH hydride transfer or the FAD redox potentials, but does impede interflavin electron transfer. The mutant elicits a 4fold decrease in cytochrome c reduction and a 1.5fold decrease in ferricyanide reduction. The H322A substitution also leads to a modest increase in NADP(H) binding affinity, evidenced by a 2-3fold reduction in the Km for NADPH and Ki for NADP+) [Meints 2014]; H322Q (the mutant shows a 50% decrease in cytochrome c and ferricyanide reduction and a marginal increase in NADP(H) binding affinity compared to the wild type enzyme) [Meints 2014]; A635G/R636S (the mutations lead to a modest increase in cytochrome c reduction, which is linked to weaker coenzyme binding and faster interflavin electron transfer) [Mothersole 2016]; D634A (the variant elicits a modest increase in coenzyme binding affinity coupled with a 36fold reduction in cytochrome c turnover and a 17fold decrease in the pre-steady state rate of flavin reduction) [Mothersole 2016]; D634N (the variant elicits a modest increase in coenzyme binding affinity coupled with a 10fold reduction in cytochrome c turnover and a 3fold decrease in the pre-steady state rate of flavin reduction) [Mothersole 2016]; R636A (the mutation leads to a modest increase in cytochrome c reduction, which is linked to weaker coenzyme binding and faster interflavin electron transfer) [Mothersole 2016]; R636S (the mutation leads to a modest increase in cytochrome c reduction, which is linked to weaker coenzyme binding and faster interflavin electron transfer) [Mothersole 2016]
Variants in Homo sapiens: DELTAD675/DELTAV676 tandem deletion variant, about 16% of wild-type activity [Hubbard 2021]; DELTAS678 deletion of Ser678 has no effect on cytochrome c reductase activity or Km values for NADPH or cytochrome c [Hubbard 2021]; DELTAV676 repositioning of Trp677 by deletion of Val676 decreases cytochrome c reductase activity, to about 6% of wild-type levels [Hubbard 2021]; W677A substitution of Trp677 decreases NADPH-dependent cytochrome c reductase activity 25- to 55fold. W677A substitution abolishes the decrease in cytochrome c reductase activity at low pH [Hubbard 2021]; W677G substitution of Trp677 decreases NADPH-dependent cytochrome c reductase activity 25- to 55fold. W677G substitution exhibits only a slight decrease in activity at low pH [Hubbard 2021]; W677G/S678X W677G/S678X substitution exhibits only a slight decrease in activity at low pH [Hubbard 2021]; replacement of all seven cysteine residues, no gross effect is observed on FMN and FAD binding and electron transfer from NADPH. Cytochrome c reduction is decreased to 2% of wild-type. Introduction of Cys residues S9C, S32C, S55C, T668C to the Cys-less mutant shows substantial conformational changes upon membrane reconstitution of mutant, while liposome insertion has little effect on the T668C [Xia 2019]; the deletion of more than 29 residues from the N-terminus of CYPOR decreases cytochrome P450 activity concomitant with alterations in electrophoretic mobility and an increased resistance to protease digestion. The altered kinetic properties of these mutants are consistent with electron transfer through random collisions rather than via formation of a stable CYPOR-P450 complex [Xia 2019]; G240P (mutation in the hinge segment, ionic strength profile is shifted to lower salt concentrations) [Campelo 2017]; I245A (mutation in the hinge segment, ionic strength profile is shifted to lower salt concentrations) [Campelo 2017]; I245A/R246A (mutation in the hinge segment, ionic strength profile is shifted to lower salt concentrations) [Campelo 2017]; I245P (mutation in the hinge segment, ionic strength profile is shifted to lower salt concentrations) [Campelo 2017]; I245R/R246I (mutation in the hinge segment, ionic strength profile is shifted to lower salt concentrations) [Campelo 2017]; specific residues of the hinge segment are important in the control of the conformational equilibrium of CPR. Mutations in residues G240, S243, I245 and R246 of the hinge segment, are capable of reducing cytochrome c yet with different efficiency and their maximal rates of cytochrome c reduction are shifted to lower salt concentration. Residue R246 seems to play a key role in a salt bridge network present at the interface of the hinge and the connecting domain [Campelo 2017]
Variants in Homo sapiens: R246A (mutation in the hinge segment, ionic strength profile is shifted to lower salt concentrations) [Campelo 2017]; R246P (mutation in the hinge segment, ionic strength profile is shifted to lower salt concentrations) [Campelo 2017]; S243P (mutation in the hinge segment, ionic strength profile is shifted to lower salt concentrations) [Campelo 2017]
Subunits in Homo sapiens: domain-domain interactions, structure-activity analysis and structure comparisons, overview [Iyanagi 2012]; x * 78000, calculated from amino acid sequence [Mothersole 2016]; x * 71000, SDS-PAGE [Hu 2016]; x * 80000, SDS-PAGE [Gocek 2014]; x * 77200, SDS-PAGE [Xia 2019]; x * 70000, SDS-PAGE, x * 69000, calculated from sequence [Campelo 2017]; specific residues of the hinge segment are important in the control of the conformational equilibrium of CPR [Campelo 2017]
Molecular weight in Homo sapiens: 82000-85000 Da [Osawa 1981]; 82000 Da [Inaoka 2008]; 78000 Da (SDS-PAGE) [Feidt 2009]; 68600 Da (gel filtration) [Spencer 2014]
pH optimum in Homo sapiens: 7.1-7.4 (assay at) [Manoj 2010]
Temperature optimum in Homo sapiens: 29-37 °C (assay at) [Manoj 2010]
Temperature range in Homo sapiens: it is the relaxation to the thermodynamic equilibrium position between various two-electron reduced enzyme species, which is affected by both the pH value and the solvent and which decelerates with increasing pH [Brenner 2008]
Stability in Homo sapiens: FAD-domains tends to form aggregates and precipitates upon storage at -20°C [Munro 2003]
Storage in Homo sapiens: -20°C, 50 mM Tris/HCl, pH 7.25, 1 mM EDTA, 50% glycerol, enzyme stored for less than 1 month prior to use [Munro 2003]
Crystal structure in Homo sapiens: structure of mutant DELTAD675/DELTAV676, the overall protein fold of the mutant structure is the same as the wild-type structure [Hubbard 2021]
Cloning in Homo sapiens: coexpression with CYP3A4 in Spodoptera frugiperda and Trichoplusia ni cell lines [Lee 1995]; coexpression with two differently modified CYP2D6 cDNAs in Escherichia coli, 17alpha-2D6 + pJR7 and ompA-2D6 + pJR7 [Pritchard 1998]; expression in transformed strains of Saccharomyces cerevisiae [Venkateswarlu 1998]; two different domains separately expressed in Escherichia coli BL21(DE3) [Munro 2003]; truncated form lacking the membrane anchoring domain expresed in Escherichia coli BL21(DE3)pLysS [Gutierrez 2003b]; coexpressed together with a form of cytochrome P450 in Salmonella typhimurium TA1538 [Yamazaki 2004]; expression in Saccharomyces cerevisiae [Cheng 2006]; expression of missense variant proteins lacking 27 N-terminal residues in Escherichia coli [Huang 2008]; expressed in Escherichia coli BL21(DE3) cells [Pandey 2010, Spencer 2014]; expressed in Escherichia coli BL21(DE3) pLysS cells [Farooq 2010]; expressed in Escherichia coli BL21 Star cells [Ellis 2009]; expressed in microsome from baculovirus-infected insect cells [Christensen 2011]; expression in Escherichia coli [Campelo 2017]
Purification in Homo sapiens: recombinant enzyme [Gutierrez 2003b]; Q-Sepharose column chromatography and Superdex 200 gel filtration [Pandey 2010]; 2,5-ADP Sepharose affinitycolumn chromatography and DEAE anion exchange column chromatography [Farooq 2010]; Ni-NTA column chromatography [Mothersole 2016]
Application in Homo sapiens: medicine (medical research, expression systems allows examinations on the activation of promutagenic drugs) [Yamazaki 2004]; medicine (presence of quercetin and (-)-epigallocatechin gallate in human diet may increase P-450 reductase activity during doxorubicin therapy (antitumour drug) with subsequent increased risk of toxicity) [Dudka 2005]; medicine (the POR genotype contributes to breast cancer risk among African American women) [Haiman 2007]; medicine (manifesting heterozygosity is a possible feature of P450 oxidoreductase deficiency) [Scott 2007]; the CPR activity in different recombinant enzyme preparations is crucial for in vitro CYP3A5-mediated clearance of midazolam. The level of CPR affects both the affinity/binding of midazolam to the CYP enzyme and the velocity of the metabolic reaction [Christensen 2011]; analysis (96-well plate format assay to follow cytochrome c reduction) [Campelo 2017]

References:
[Osawa 1981] Osawa, Y.; Higashiyama, T.; Nakamura, T. Species specificity of estrogen biosynthesis in pregnancy. Immunochemical difference of placental NADPH-cytochrome c (P-450) reductase in human, baboon and horse (1981), J. Steroid Biochem., 15, 449-452.
[Lee 1995] Lee, C.A.; Kadwell, S.H.; Kost, T.A.; Serabjit-Singh, C.J. CYP3A4 expressed by insect cells infected with a recombinant baculovirus containing both CYP3A4 and human NADPH-cytochrome P450 reductase is catalytically similar to human liver microsomal CYP3A4 (1995), Arch. Biochem. Biophys., 319, 157-167.
[Pritchard 1998] Pritchard, M.P.; Glancey, M.J.; Blake, J.A.R.; Gilham, D.E.; Burchell, B.; Wolf, C.R.; Friedberg, T. Functional co-expression of CYP2D6 and human NADPH-cytochrome P450 reductase in Escherichia coli (1998), Pharmacogenetics, 8, 33-42.
[Venkateswarlu 1998] Venkateswarlu, K.; Lamb, D.C.; Kelly, D.E.; Manning, N.J.; Kelly, S.L. The N-terminal membrane domain of yeast NADPH-cytochrome P450 (CYP) oxidoreductase is not required for catalytic activity in steril biosynthesis or in reconstitution of CYP activity (1998), J. Biol. Chem., 273, 4492-4496.
[Gutierrez 2003a] Gutierrez, A.; Grunau, A.; Paine, M.; Munro, A.W.; Wolf, C.R.; Roberts, G.C.; Scrutton, N.S. Electron transfer in human cytochrome P450 reductase (2003), Biochem. Soc. Trans., 31, 497-501.
[Munro 2003] Munro, A.W.; Noble, M.A.; Robledo, L.; Daff, S.N.; Chapman, S.K. Determination of the redox properties of human NADPH-cytochrome P450 reductase (2003), Biochemistry, 40, 1956-1963.
[Gutierrez 2003b] Gutierrez, A.; Munro, A.W.; Grunau, A.; Wolf, C.R.; Scrutton, N.S.; Roberts, G.C. Interflavin electron transfer in human cytochrome P450 reductase is enhanced by coenzyme binding. Relaxation kinetic studies with coenzyme analogues (2003), Eur. J. Biochem., 270, 2612-2621.
[Faist 2002] Faist, V.; Lindenmeier, M.; Geisler, C.; Erbersdobler, H.F.; Hofmann, T. Influence of molecular weight fractions isolated from roasted malt on the enzyme activities of NADPH-cytochrome c-reductase and glutathione-S-transferase in Caco-2 cells (2002), J. Agric. Food Chem., 50, 602-606.
[Yamazaki 2004] Yamazaki, Y.; Fujita, K.; Nakayama, K.; Suzuki, A.; Nakamura, K.; Yamazaki, H.; Kamataki, T. Establishment of ten strains of genetically engineered Salmonella typhimurium TA1538 each co-expressing a form of human cytochrome P450 with NADPH-cytochrome P450 reductase sensitive to various promutagens (2004), Mutat. Res., 562, 151-162.
[Dudka 2006] Dudka, J. Decrease in NADPH-cytochrome P450 reductase activity of the human heart, liver and lungs in the presence of alpha-lipoic acid (2006), Ann. Nutr. Metab., 50, 121-125.
[Dudka 2005] Dudka, J.; Jodynis-Liebert, J.; Korobowicz, E.; Burdan, F.; Korobowicz, A.; Szumilo, J.; Tokarska, E.; Klepacz, R.; Murias, M. Activity of NADPH-cytochrome P-450 reductase of the human heart, liver and lungs in the presence of (-)-epigallocatechin gallate, quercetin and resveratrol: an in vitro study (2005), Basic Clin. Pharmacol. Toxicol., 97, 74-79.
[Begleiter 2007] Begleiter, A.; Leith, M.K.; Patel, D.; Hasinoff, B.B. Role of NADPH cytochrome P450 reductase in activation of RH1 (2007), Cancer Chemother. Pharmacol., 60, 713-723.
[Kostrzewa-Nowak 2007] Kostrzewa-Nowak, D.; Paine, M.J.; Korytowska, A.; Serwatka, K.; Piotrowska, S.; Wolf, C.R.; Tarasiuk, J. Bioreductive activation of mitoxantrone by NADPH cytochrome P450 reductase. Implications for increasing its ability to inhibit the growth of sensitive and multidrug resistant leukaemia HL60 cells (2007), Cancer Lett., 245, 252-262.
[Liu 2006] Liu, K.H.; Kim, M.J.; Jeon, B.H.; Shon, J.H.; Cha, I.J.; Cho, K.H.; Lee, S.S.; Shin, J.G. Inhibition of human cytochrome P450 isoforms and NADPH-CYP reductase in vitro by 15 herbal medicines, including Epimedii herba (2006), J. Clin. Pharm. Ther., 31, 83-91.
[Cheng 2006] Cheng, J.; Wan, D.F.; Gu, J.R.; Gong, Y.; Yang, S.L.; Hao, D.C.; Yang, L. Establishment of a yeast system that stably expresses human cytochrome P450 reductase: application for the study of drug metabolism of cytochrome P450s in vitro (2006), Protein Expr. Purif., 47, 467-476.
[Kranendonk 2008] Kranendonk, M.; Marohnic, C.C.; Panda, S.P.; Duarte, M.P.; Oliveira, J.S.; Masters, B.S.; Rueff, J. Impairment of human CYP1A2-mediated xenobiotic metabolism by Antley-Bixler syndrome variants of cytochrome P450 oxidoreductase (2008), Arch. Biochem. Biophys., 475, 93-99.
[Grunau 2007] Grunau, A.; Geraki, K.; Grossmann, J.G.; Gutierrez, A. Conformational dynamics and the energetics of protein-ligand interactions: role of interdomain loop in human cytochrome P450 reductase (2007), Biochemistry, 46, 8244-8255.
[Haiman 2007] Haiman, C.A.; Setiawan, V.W.; Xia, L.Y.; Le Marchand, L.; Ingles, S.A.; Ursin, G.; Press, M.F.; Bernstein, L.; John, E.M.; Henderson, B.E. A variant in the cytochrome p450 oxidoreductase gene is associated with breast cancer risk in African Americans (2007), Cancer Res., 67, 3565-3568.
[Brenner 2008] Brenner, S.; Hay, S.; Munro, A.W.; Scrutton, N.S. Inter-flavin electron transfer in cytochrome P450 reductase - effects of solvent and pH identify hidden complexity in mechanism (2008), FEBS J., 275, 4540-4557.
[Yao 2008] Yao, H.T.; Chang, Y.W.; Lan, S.J.; Yeh, T.K. The inhibitory effect of tannic acid on cytochrome P450 enzymes and NADPH-CYP reductase in rat and human liver microsomes (2008), Food Chem. Toxicol., 46, 645-653.
[Flück 2007] Flück, C.E.; Nicolo, C.; Pandey, A.V. Clinical, structural and functional implications of mutations and polymorphisms in human NADPH P450 oxidoreductase (2007), Fundam. Clin. Pharmacol., 21, 399-410.
[Scott 2007] Scott, R.R.; Gomes, L.G.; Huang, N.; Van Vliet, G.; Miller, W.L. Apparent manifesting heterozygosity in P450 oxidoreductase deficiency and its effect on coexisting 21-hydroxylase deficiency (2007), J. Clin. Endocrinol. Metab., 92, 2318-2322.
[Dhir 2007] Dhir, V.; Ivison, H.E.; Krone, N.; Shackleton, C.H.; Doherty, A.J.; Stewart, P.M.; Arlt, W. Differential inhibition of CYP17A1 and CYP21A2 activities by the P450 oxidoreductase mutant A287P (2007), Mol. Endocrinol., 21, 1958-1968.
[Huang 2008] Huang, N.; Agrawal, V.; Giacomini, K.M.; Miller, W.L. Genetics of P450 oxidoreductase: sequence variation in 842 individuals of four ethnicities and activities of 15 missense mutations (2008), Proc. Natl. Acad. Sci. USA, 105, 1733-1738.
[Gan 2009] Gan, L.; von Moltke, L.L.; Trepanier, L.A.; Harmatz, J.S.; Greenblatt, D.J.; Court, M.H. Role of NADPH-cytochrome P450 reductase and cytochrome-b5/NADH-b5 reductase in variability of CYP3A activity in human liver microsomes (2009), Drug Metab. Dispos., 37, 90-96.
[Aigrain 2009b] Aigrain, L.; Pompon, D.; Morera, S.; Truan, G. Structure of the open conformation of a functional chimeric NADPH cytochrome P450 reductase (2009), EMBO Rep., 10, 742-747.
[Gomes 2009] Gomes, A.M.; Winter, S.; Klein, K.; Turpeinen, M.; Schaeffeler, E.; Schwab, M.; Zanger, U.M. Pharmacogenomics of human liver cytochrome P450 oxidoreductase: multifactorial analysis and impact on microsomal drug oxidation (2009), Pharmacogenomics, 10, 579-599.
[Inaoka 2008] Inaoka, Y.; Yazawa, T.; Mizutani, T.; Kokame, K.; Kangawa, K.; Uesaka, M.; Umezawa, A.; Miyamoto, K. Regulation of P450 oxidoreductase by gonadotropins in rat ovary and its effect on estrogen production (2008), Reprod. Biol. Endocrinol., 6, 62.
[Pandey 2010] Pandey, A.V.; Flueck, C.E.; Mullis, P.E. Altered heme catabolism by heme oxygenase-1 caused by mutations in human NADPH cytochrome P450 reductase (2010), Biochem. Biophys. Res. Commun., 400, 374-378.
[Farooq 2010] Farooq, Y.; Roberts, G.C. Kinetics of electron transfer between NADPH-cytochrome P450 reductase and cytochrome P450 3A4 (2010), Biochem. J., 432, 485-493.
[Feidt 2009] Feidt, D.M.; Klein, K.; Nuessler, A.; Zanger, U.M. RNA-interference approach to study functions of NADPH: cytochrome P450 oxidoreductase in human hepatocytes (2009), Chem. Biodivers., 6, 2084-2091.
[Ellis 2009] Ellis, J.; Gutierrez, A.; Barsukov, I.L.; Huang, W.C.; Grossmann, J.G.; Roberts, G.C. Domain motion in cytochrome P450 reductase: conformational equilibria revealed by NMR and small-angle X-ray scattering (2009), J. Biol. Chem., 284, 36628-36637.
[Flueck 2009] Flueck, C.E.; Mullis, P.E.; Pandey, A.V. Modeling of human P450 oxidoreductase structure by in silico mutagenesis and MD simulation (2009), Mol. Cell. Endocrinol., 313, 17-22.
[Gray 2010] Gray, J.P.; Mishin, V.; Heck, D.E.; Laskin, D.L.; Laskin, J.D. Inhibition of NADPH cytochrome P450 reductase by the model sulfur mustard vesicant 2-chloroethyl ethyl sulfide is associated with increased production of reactive oxygen species (2010), Toxicol. Appl. Pharmacol., 247, 76-82.
[Christensen 2011] Christensen, H.; Hestad, A.L.; Molden, E.; Mathiesen, L. CYP3A5-mediated metabolism of midazolam in recombinant systems is highly sensitive to NADPH-cytochrome P450 reductase activity (2011), Xenobiotica, 41, 1-5.
[Im 2011] Im, S.C.; Waskell, L. The interaction of microsomal cytochrome P450 2B4 with its redox partners, cytochrome P450 reductase and cytochrome b5 (2011), Arch. Biochem. Biophys., 507, 144-153.
[Iyanagi 2012] Iyanagi, T.; Xia, C.; Kim, J.J. NADPH-cytochrome P450 oxidoreductase: prototypic member of the diflavin reductase family (2012), Arch. Biochem. Biophys., 528, 72-89.
[Polusani 2011] Polusani, S.R.; Kar, R.; Riquelme, M.A.; Masters, B.S.; Panda, S.P. Regulation of gap junction function and Connexin 43 expression by cytochrome P450 oxidoreductase (CYPOR) (2011), Biochem. Biophys. Res. Commun., 411, 490-495.
[Manoj 2010] Manoj, K.M.; Gade, S.K.; Mathew, L. Cytochrome P450 reductase: a harbinger of diffusible reduced oxygen species (2010), PLoS ONE, 5, e13272.
[Meints 2014] Meints, C.E.; Parke, S.M.; Wolthers, K.R. Proximal FAD histidine residue influences interflavin electron transfer in cytochrome P450 reductase and methionine synthase reductase (2014), Arch. Biochem. Biophys., 547, 18-26 .
[Mothersole 2016] Mothersole, R.G.; Meints, C.E.; Louder, A.; Wolthers, K.R. Role of active site loop in coenzyme binding and flavin reduction in cytochrome P450 reductase (2016), Arch. Biochem. Biophys., 606, 111-119 .
[Lehr 2015] Lehr, M.; Fabian, J.; Hanekamp, W. Involvement of microsomal NADPH-cytochrome P450 reductase in metabolic reduction of drug ketones (2015), Biopharm. Drug Dispos., 36, 398-404 .
[Spencer 2014] Spencer, A.L.; Bagai, I.; Becker, D.F.; Zuiderweg, E.R.; Ragsdale, S.W. Protein/protein interactions in the mammalian heme degradation pathway heme oxygenase-2, cytochrome P450 reductase, and biliverdin reductase (2014), J. Biol. Chem., 289, 29836-29858 .
[Hu 2016] Hu, L.; Lv, J.F.; Zhuo, W.; Zhang, C.M.; Zhou, H.H.; Fan, L. Effect of NADPH-cytochrome P450 reductase on all-trans-retinoic acid efficacy and cytochrome P450 26A1 expression in human myeloid leukaemia HL-60 cells (2016), J. Pharm. Pharmacol., 68, 1193-1202 .
[Gocek 2014] Gocek, E.; Marchwicka, A.; Bujko, K.; Marcinkowska, E. NADPH-cytochrome P450 reductase is regulated by all-trans retinoic acid and by 1,25-dihydroxyvitamin D3 in human acute myeloid leukemia cells (2014), PLoS ONE, 9, e91752 .
[Hubbard 2021] Hubbard, P.A.; Xia, C.; Shen, A.L.; Kim, J.P. Structural and kinetic investigations of the carboxy terminus of NADPH-cytochrome P450 oxidoreductase (2021), Arch. Biochem. Biophys., 701, 108792 .
[Xia 2019] Xia, C.; Shen, A.L.; Duangkaew, P.; Kotewong, R.; Rongnoparut, P.; Feix, J.; Kim, J.P. Structural and functional studies of the membrane-binding domain of NADPH-cytochrome P450 oxidoreductase (2019), Biochemistry, 58, 2408-2418 .
[Campelo 2017] Campelo, D.; Lautier, T.; Urban, P.; Esteves, F.; Bozonnet, S.; Truan, G.; Kranendonk, M. The hinge segment of human NADPH-cytochrome P450 reductase in conformational switching The critical role of ionic strength (2017), Front. Pharmacol., 8, 755 .
[Barnaba 2017] Barnaba, C.; Martinez, M.J.; Taylor, E.; Barden, A.O.; Brozik, J.A. Single-protein tracking reveals that NADPH mediates the insertion of cytochrome P450 reductase into a biomimetic of the endoplasmic reticulum (2017), J. Am. Chem. Soc., 139, 5420-5430 .